One subsystem of iLB1027_lipid, a genome-scale metabolic model of Phaeodactylum tricornutum CCAP 1055/1: 1121 reactions and 6 genes (part 1 of 11).

1. Phospholipid: diacylglycerol acyltransferase (16:1(9Z)/14:0/18:3(6Z,9Z,12Z))
   1,2-Diacyl-sn-glycerol(16:1(9Z)/14:0) + Phosphatidylethanolamine(16:1(9Z)/18:3(6Z,9Z,12Z)) -> 1-Acyl-sn-glycero-3-phosphoethanolamine (n-C16:1) + Triacylglycerol (16:1(9Z)/14:0/18:3(6Z,9Z,12Z))  (cytosol)
   Genes: PHATRDRAFT_49702

2. Phospholipid: diacylglycerol acyltransferase (16:1(9Z)/14:0/18:3(6Z,9Z,12Z))
   1,2-Diacyl-sn-glycerol(16:1(9Z)/14:0) + Phosphatidylethanolamine(16:0/18:3(6Z,9Z,12Z)) -> 1-Acyl-sn-glycero-3-phosphoethanolamine (n-C16:0) + Triacylglycerol (16:1(9Z)/14:0/18:3(6Z,9Z,12Z))  (cytosol)
   Genes: PHATRDRAFT_49702

3. Acyl-CoA: diacylglycerol acyltransferase (18:2(9Z,12Z)/20:5(5Z,8Z,11Z,14Z,17Z)/18:2(9Z,12Z))
   1,2-Diacyl-sn-glycerol(18:2(9Z,12Z)/20:5(5Z,8Z,11Z,14Z,17Z)) + Linoleic coenzyme A -> CoA + Triacylglycerol (18:2(9Z,12Z)/20:5(5Z,8Z,11Z,14Z,17Z)/18:2(9Z,12Z))  (cytosol)
   Genes: PHATRDRAFT_9794 or PHATRDRAFT_49462 or PHATRDRAFT_49544 or PHATRDRAFT_31662

4. Acyl-CoA: diacylglycerol acyltransferase (18:2(9Z,12Z)/20:5(5Z,8Z,11Z,14Z,17Z)/18:3(6Z,9Z,12Z))
   1,2-Diacyl-sn-glycerol(18:2(9Z,12Z)/20:5(5Z,8Z,11Z,14Z,17Z)) + Gamma-linolenoyl-CoA -> CoA + Triacylglycerol (18:2(9Z,12Z)/20:5(5Z,8Z,11Z,14Z,17Z)/18:3(6Z,9Z,12Z))  (cytosol)
   Genes: PHATRDRAFT_9794 or PHATRDRAFT_49462 or PHATRDRAFT_49544 or PHATRDRAFT_31662

5. Acyl-CoA: diacylglycerol acyltransferase (14:0/14:0/16:1(9Z))
   1,2-Diacyl-sn-glycerol (ditetradecanoyl, n-C14:0) + Hexadecenoyl-CoA (n-C16:1CoA) -> CoA + Triacylglycerol (14:0/14:0/16:1(9Z))  (cytosol)
   Genes: PHATRDRAFT_9794 or PHATRDRAFT_49462 or PHATRDRAFT_49544 or PHATRDRAFT_31662

6. Acyl-CoA: diacylglycerol acyltransferase (16:0/14:0/16:0)
   1,2-Diacyl-sn-glycerol(16:0/14:0) + Palmitoyl-CoA (n-C16:0CoA) -> CoA + Triacylglycerol (16:0/14:0/16:0)  (cytosol)
   Genes: PHATRDRAFT_9794 or PHATRDRAFT_49462 or PHATRDRAFT_49544 or PHATRDRAFT_31662

7. Acyl-CoA: diacylglycerol acyltransferase (22:6(4Z,7Z,10Z,13Z,16Z,19Z)/20:5(5Z,8Z,11Z,14Z,17Z)/20:4(5Z,8Z,11Z,14Z))
   1,2-Diacyl-sn-glycerol(22:6(4Z,7Z,10Z,13Z,16Z,19Z)/20:5(5Z,8Z,11Z,14Z,17Z)) + C20:4-CoA -> CoA + Triacylglycerol (22:6(4Z,7Z,10Z,13Z,16Z,19Z)/20:5(5Z,8Z,11Z,14Z,17Z)/20:4(5Z,8Z,11Z,14Z))  (cytosol)
   Genes: PHATRDRAFT_9794 or PHATRDRAFT_49462 or PHATRDRAFT_49544 or PHATRDRAFT_31662

8. Acyl-CoA: diacylglycerol acyltransferase (22:6(4Z,7Z,10Z,13Z,16Z,19Z)/20:5(5Z,8Z,11Z,14Z,17Z)/22:6(4Z,7Z,10Z,13Z,16Z,19Z))
   1,2-Diacyl-sn-glycerol(22:6(4Z,7Z,10Z,13Z,16Z,19Z)/20:5(5Z,8Z,11Z,14Z,17Z)) + Cervonyl coenzyme A -> CoA + Triacylglycerol (22:6(4Z,7Z,10Z,13Z,16Z,19Z)/20:5(5Z,8Z,11Z,14Z,17Z)/22:6(4Z,7Z,10Z,13Z,16Z,19Z))  (cytosol)
   Genes: PHATRDRAFT_9794 or PHATRDRAFT_49462 or PHATRDRAFT_49544 or PHATRDRAFT_31662

9. Acyl-CoA: diacylglycerol acyltransferase (14:0/20:5(5Z,8Z,11Z,14Z,17Z)/18:3(6Z,9Z,12Z))
   1,2-Diacyl-sn-glycerol(14:0/20:5(5Z,8Z,11Z,14Z,17Z)) + Gamma-linolenoyl-CoA -> CoA + Triacylglycerol (14:0/20:5(5Z,8Z,11Z,14Z,17Z)/18:3(6Z,9Z,12Z))  (cytosol)
   Genes: PHATRDRAFT_9794 or PHATRDRAFT_49462 or PHATRDRAFT_49544 or PHATRDRAFT_31662

10. Acyl-CoA: diacylglycerol acyltransferase (16:0/16:1(9Z)/18:3(6Z,9Z,12Z))
   1,2-Diacyl-sn-glycerol(16:0/16:1(9Z)) + Gamma-linolenoyl-CoA -> CoA + Triacylglycerol (16:0/16:1(9Z)/18:3(6Z,9Z,12Z))  (cytosol)
   Genes: PHATRDRAFT_9794 or PHATRDRAFT_49462 or PHATRDRAFT_49544 or PHATRDRAFT_31662

11. Acyl-CoA: diacylglycerol acyltransferase (18:2(9Z,12Z)/16:0/16:1(9Z))
   1,2-Diacyl-sn-glycerol(18:2(9Z,12Z)/16:0) + Hexadecenoyl-CoA (n-C16:1CoA) -> CoA + Triacylglycerol (18:2(9Z,12Z)/16:0/16:1(9Z))  (cytosol)
   Genes: PHATRDRAFT_9794 or PHATRDRAFT_49462 or PHATRDRAFT_49544 or PHATRDRAFT_31662

12. Acyl-CoA: diacylglycerol acyltransferase (16:1(9Z)/20:4(5Z,8Z,11Z,14Z)/20:4(5Z,8Z,11Z,14Z))
   1,2-Diacyl-sn-glycerol(16:1(9Z)/20:4(5Z,8Z,11Z,14Z)) + C20:4-CoA -> CoA + Triacylglycerol (16:1(9Z)/20:4(5Z,8Z,11Z,14Z)/20:4(5Z,8Z,11Z,14Z))  (cytosol)
   Genes: PHATRDRAFT_9794 or PHATRDRAFT_49462 or PHATRDRAFT_49544 or PHATRDRAFT_31662

13. Acyl-CoA: diacylglycerol acyltransferase (16:1(9Z)/14:0/18:3(6Z,9Z,12Z))
   1,2-Diacyl-sn-glycerol(16:1(9Z)/14:0) + Gamma-linolenoyl-CoA -> CoA + Triacylglycerol (16:1(9Z)/14:0/18:3(6Z,9Z,12Z))  (cytosol)
   Genes: PHATRDRAFT_9794 or PHATRDRAFT_49462 or PHATRDRAFT_49544 or PHATRDRAFT_31662

14. Acyl-CoA: diacylglycerol acyltransferase (16:0/16:0/18:3(6Z,9Z,12Z))
   1,2-Diacyl-sn-glycerol (dihexadecanoyl, n-C16:0) + Gamma-linolenoyl-CoA -> CoA + Triacylglycerol (16:0/16:0/18:3(6Z,9Z,12Z))  (cytosol)
   Genes: PHATRDRAFT_9794 or PHATRDRAFT_49462 or PHATRDRAFT_49544 or PHATRDRAFT_31662

15. Acyl-CoA: diacylglycerol acyltransferase (14:0/20:4(5Z,8Z,11Z,14Z)/16:1(9Z))
   1,2-Diacyl-sn-glycerol(14:0/20:4(5Z,8Z,11Z,14Z)) + Hexadecenoyl-CoA (n-C16:1CoA) -> CoA + Triacylglycerol (14:0/20:4(5Z,8Z,11Z,14Z)/16:1(9Z))  (cytosol)
   Genes: PHATRDRAFT_9794 or PHATRDRAFT_49462 or PHATRDRAFT_49544 or PHATRDRAFT_31662

16. Acyl-CoA: diacylglycerol acyltransferase (14:0/20:5(5Z,8Z,11Z,14Z,17Z)/22:6(4Z,7Z,10Z,13Z,16Z,19Z))
   1,2-Diacyl-sn-glycerol(14:0/20:5(5Z,8Z,11Z,14Z,17Z)) + Cervonyl coenzyme A -> CoA + Triacylglycerol (14:0/20:5(5Z,8Z,11Z,14Z,17Z)/22:6(4Z,7Z,10Z,13Z,16Z,19Z))  (cytosol)
   Genes: PHATRDRAFT_9794 or PHATRDRAFT_49462 or PHATRDRAFT_49544 or PHATRDRAFT_31662

17. Acyl-CoA: diacylglycerol acyltransferase (14:0/20:5(5Z,8Z,11Z,14Z,17Z)/18:2(9Z,12Z))
   1,2-Diacyl-sn-glycerol(14:0/20:5(5Z,8Z,11Z,14Z,17Z)) + Linoleic coenzyme A -> CoA + Triacylglycerol (14:0/20:5(5Z,8Z,11Z,14Z,17Z)/18:2(9Z,12Z))  (cytosol)
   Genes: PHATRDRAFT_9794 or PHATRDRAFT_49462 or PHATRDRAFT_49544 or PHATRDRAFT_31662

18. Acyl-CoA: diacylglycerol acyltransferase (18:1(9Z)/20:5(5Z,8Z,11Z,14Z,17Z)/22:6(4Z,7Z,10Z,13Z,16Z,19Z))
   1,2-Diacyl-sn-glycerol(18:1(9Z)/20:5(5Z,8Z,11Z,14Z,17Z)) + Cervonyl coenzyme A -> CoA + Triacylglycerol (18:1(9Z)/20:5(5Z,8Z,11Z,14Z,17Z)/22:6(4Z,7Z,10Z,13Z,16Z,19Z))  (cytosol)
   Genes: PHATRDRAFT_9794 or PHATRDRAFT_49462 or PHATRDRAFT_49544 or PHATRDRAFT_31662

19. Acyl-CoA: diacylglycerol acyltransferase (16:1(9Z)/16:0/18:2(9Z,12Z))
   1,2-Diacyl-sn-glycerol(16:1(9Z)/16:0) + Linoleic coenzyme A -> CoA + Triacylglycerol (16:1(9Z)/16:0/18:2(9Z,12Z))  (cytosol)
   Genes: PHATRDRAFT_9794 or PHATRDRAFT_49462 or PHATRDRAFT_49544 or PHATRDRAFT_31662

20. Acyl-CoA: diacylglycerol acyltransferase (14:0/20:5(5Z,8Z,11Z,14Z,17Z)/20:4(5Z,8Z,11Z,14Z))
   1,2-Diacyl-sn-glycerol(14:0/20:5(5Z,8Z,11Z,14Z,17Z)) + C20:4-CoA -> CoA + Triacylglycerol (14:0/20:5(5Z,8Z,11Z,14Z,17Z)/20:4(5Z,8Z,11Z,14Z))  (cytosol)
   Genes: PHATRDRAFT_9794 or PHATRDRAFT_49462 or PHATRDRAFT_49544 or PHATRDRAFT_31662

21. Acyl-CoA: diacylglycerol acyltransferase (14:0/20:5(5Z,8Z,11Z,14Z,17Z)/14:0)
   1,2-Diacyl-sn-glycerol(14:0/20:5(5Z,8Z,11Z,14Z,17Z)) + Tetradecanoyl-CoA (n-C14:0CoA) -> CoA + Triacylglycerol (14:0/20:5(5Z,8Z,11Z,14Z,17Z)/14:0)  (cytosol)
   Genes: PHATRDRAFT_9794 or PHATRDRAFT_49462 or PHATRDRAFT_49544 or PHATRDRAFT_31662

22. Acyl-CoA: diacylglycerol acyltransferase (18:1(9Z)/16:0/16:1(9Z))
   1,2-Diacyl-sn-glycerol (1-(9Z)-octadecenoyl,2-hexadecanoyl, 18:1(9Z)/16:0) + Hexadecenoyl-CoA (n-C16:1CoA) -> CoA + Triacylglycerol (18:1(9Z)/16:0/16:1(9Z))  (cytosol)
   Genes: PHATRDRAFT_9794 or PHATRDRAFT_49462 or PHATRDRAFT_49544 or PHATRDRAFT_31662

23. Acyl-CoA: diacylglycerol acyltransferase (16:1(9Z)/20:4(5Z,8Z,11Z,14Z)/16:0)
   1,2-Diacyl-sn-glycerol(16:1(9Z)/20:4(5Z,8Z,11Z,14Z)) + Palmitoyl-CoA (n-C16:0CoA) -> CoA + Triacylglycerol (16:1(9Z)/20:4(5Z,8Z,11Z,14Z)/16:0)  (cytosol)
   Genes: PHATRDRAFT_9794 or PHATRDRAFT_49462 or PHATRDRAFT_49544 or PHATRDRAFT_31662

24. Acyl-CoA: diacylglycerol acyltransferase (18:1(9Z)/16:1(9Z)/18:1(9Z))
   1,2-Diacyl-sn-glycerol (1-(9Z)-octadecenoyl,2-(9Z)-hexadecenoyl, 18:1(9Z)/16:1(9Z)) + Octadecenoyl-CoA (n-C18:1CoA) -> CoA + Triacylglycerol (18:1(9Z)/16:1(9Z)/18:1(9Z))  (cytosol)
   Genes: PHATRDRAFT_9794 or PHATRDRAFT_49462 or PHATRDRAFT_49544 or PHATRDRAFT_31662

25. Acyl-CoA: diacylglycerol acyltransferase (18:1(9Z)/16:0/16:0)
   1,2-Diacyl-sn-glycerol (1-(9Z)-octadecenoyl,2-hexadecanoyl, 18:1(9Z)/16:0) + Palmitoyl-CoA (n-C16:0CoA) -> CoA + Triacylglycerol (18:1(9Z)/16:0/16:0)  (cytosol)
   Genes: PHATRDRAFT_9794 or PHATRDRAFT_49462 or PHATRDRAFT_49544 or PHATRDRAFT_31662

26. Acyl-CoA: diacylglycerol acyltransferase (16:0/20:4(5Z,8Z,11Z,14Z)/16:0)
   1,2-Diacyl-sn-glycerol(16:0/20:4(5Z,8Z,11Z,14Z)) + Palmitoyl-CoA (n-C16:0CoA) -> CoA + Triacylglycerol (16:0/20:4(5Z,8Z,11Z,14Z)/16:0)  (cytosol)
   Genes: PHATRDRAFT_9794 or PHATRDRAFT_49462 or PHATRDRAFT_49544 or PHATRDRAFT_31662

27. Acyl-CoA: diacylglycerol acyltransferase (16:1(9Z)/14:0/18:2(9Z,12Z))
   1,2-Diacyl-sn-glycerol(16:1(9Z)/14:0) + Linoleic coenzyme A -> CoA + Triacylglycerol (16:1(9Z)/14:0/18:2(9Z,12Z))  (cytosol)
   Genes: PHATRDRAFT_9794 or PHATRDRAFT_49462 or PHATRDRAFT_49544 or PHATRDRAFT_31662

28. Acyl-CoA: diacylglycerol acyltransferase (16:0/16:0/18:2(9Z,12Z))
   1,2-Diacyl-sn-glycerol (dihexadecanoyl, n-C16:0) + Linoleic coenzyme A -> CoA + Triacylglycerol (16:0/16:0/18:2(9Z,12Z))  (cytosol)
   Genes: PHATRDRAFT_9794 or PHATRDRAFT_49462 or PHATRDRAFT_49544 or PHATRDRAFT_31662

29. Acyl-CoA: diacylglycerol acyltransferase (16:1(9Z)/14:0/16:0)
   1,2-Diacyl-sn-glycerol(16:1(9Z)/14:0) + Palmitoyl-CoA (n-C16:0CoA) -> CoA + Triacylglycerol (16:1(9Z)/14:0/16:0)  (cytosol)
   Genes: PHATRDRAFT_9794 or PHATRDRAFT_49462 or PHATRDRAFT_49544 or PHATRDRAFT_31662

30. Acyl-CoA: diacylglycerol acyltransferase (16:0/16:0/16:0)
   1,2-Diacyl-sn-glycerol (dihexadecanoyl, n-C16:0) + Palmitoyl-CoA (n-C16:0CoA) -> CoA + Triacylglycerol (16:0/16:0/16:0)  (cytosol)
   Genes: PHATRDRAFT_9794 or PHATRDRAFT_49462 or PHATRDRAFT_49544 or PHATRDRAFT_31662

31. Acyl-CoA: diacylglycerol acyltransferase (16:0/20:5(5Z,8Z,11Z,14Z,17Z)/20:4(5Z,8Z,11Z,14Z))
   1,2-Diacyl-sn-glycerol(16:0/20:5(5Z,8Z,11Z,14Z,17Z)) + C20:4-CoA -> CoA + Triacylglycerol (16:0/20:5(5Z,8Z,11Z,14Z,17Z)/20:4(5Z,8Z,11Z,14Z))  (cytosol)
   Genes: PHATRDRAFT_9794 or PHATRDRAFT_49462 or PHATRDRAFT_49544 or PHATRDRAFT_31662

32. Acyl-CoA: diacylglycerol acyltransferase (16:0/20:5(5Z,8Z,11Z,14Z,17Z)/18:3(6Z,9Z,12Z))
   1,2-Diacyl-sn-glycerol(16:0/20:5(5Z,8Z,11Z,14Z,17Z)) + Gamma-linolenoyl-CoA -> CoA + Triacylglycerol (16:0/20:5(5Z,8Z,11Z,14Z,17Z)/18:3(6Z,9Z,12Z))  (cytosol)
   Genes: PHATRDRAFT_9794 or PHATRDRAFT_49462 or PHATRDRAFT_49544 or PHATRDRAFT_31662

33. Acyl-CoA: diacylglycerol acyltransferase (18:2(9Z,12Z)/20:5(5Z,8Z,11Z,14Z,17Z)/20:4(5Z,8Z,11Z,14Z))
   1,2-Diacyl-sn-glycerol(18:2(9Z,12Z)/20:5(5Z,8Z,11Z,14Z,17Z)) + C20:4-CoA -> CoA + Triacylglycerol (18:2(9Z,12Z)/20:5(5Z,8Z,11Z,14Z,17Z)/20:4(5Z,8Z,11Z,14Z))  (cytosol)
   Genes: PHATRDRAFT_9794 or PHATRDRAFT_49462 or PHATRDRAFT_49544 or PHATRDRAFT_31662

34. Acyl-CoA: diacylglycerol acyltransferase (16:1(9Z)/16:1(9Z)/18:3(6Z,9Z,12Z))
   1,2-Diacyl-sn-glycerol (dihexadec-9-enoyl, n-C16:1) + Gamma-linolenoyl-CoA -> CoA + Triacylglycerol (16:1(9Z)/16:1(9Z)/18:3(6Z,9Z,12Z))  (cytosol)
   Genes: PHATRDRAFT_9794 or PHATRDRAFT_49462 or PHATRDRAFT_49544 or PHATRDRAFT_31662

35. Acyl-CoA: diacylglycerol acyltransferase (16:0/20:5(5Z,8Z,11Z,14Z,17Z)/22:6(4Z,7Z,10Z,13Z,16Z,19Z))
   1,2-Diacyl-sn-glycerol(16:0/20:5(5Z,8Z,11Z,14Z,17Z)) + Cervonyl coenzyme A -> CoA + Triacylglycerol (16:0/20:5(5Z,8Z,11Z,14Z,17Z)/22:6(4Z,7Z,10Z,13Z,16Z,19Z))  (cytosol)
   Genes: PHATRDRAFT_9794 or PHATRDRAFT_49462 or PHATRDRAFT_49544 or PHATRDRAFT_31662

36. Acyl-CoA: diacylglycerol acyltransferase (16:0/20:5(5Z,8Z,11Z,14Z,17Z)/18:2(9Z,12Z))
   1,2-Diacyl-sn-glycerol(16:0/20:5(5Z,8Z,11Z,14Z,17Z)) + Linoleic coenzyme A -> CoA + Triacylglycerol (16:0/20:5(5Z,8Z,11Z,14Z,17Z)/18:2(9Z,12Z))  (cytosol)
   Genes: PHATRDRAFT_9794 or PHATRDRAFT_49462 or PHATRDRAFT_49544 or PHATRDRAFT_31662

37. Acyl-CoA: diacylglycerol acyltransferase (16:1(9Z)/16:1(9Z)/18:2(9Z,12Z))
   1,2-Diacyl-sn-glycerol (dihexadec-9-enoyl, n-C16:1) + Linoleic coenzyme A -> CoA + Triacylglycerol (16:1(9Z)/16:1(9Z)/18:2(9Z,12Z))  (cytosol)
   Genes: PHATRDRAFT_9794 or PHATRDRAFT_49462 or PHATRDRAFT_49544 or PHATRDRAFT_31662

38. Acyl-CoA: diacylglycerol acyltransferase (14:0/20:5(5Z,8Z,11Z,14Z,17Z)/16:0)
   1,2-Diacyl-sn-glycerol(14:0/20:5(5Z,8Z,11Z,14Z,17Z)) + Palmitoyl-CoA (n-C16:0CoA) -> CoA + Triacylglycerol (14:0/20:5(5Z,8Z,11Z,14Z,17Z)/16:0)  (cytosol)
   Genes: PHATRDRAFT_9794 or PHATRDRAFT_49462 or PHATRDRAFT_49544 or PHATRDRAFT_31662

39. Acyl-CoA: diacylglycerol acyltransferase (16:1(9Z)/20:5(5Z,8Z,11Z,14Z,17Z)/22:6(4Z,7Z,10Z,13Z,16Z,19Z))
   1,2-Diacyl-sn-glycerol(16:1(9Z)/20:5(5Z,8Z,11Z,14Z,17Z)) + Cervonyl coenzyme A -> CoA + Triacylglycerol (16:1(9Z)/20:5(5Z,8Z,11Z,14Z,17Z)/22:6(4Z,7Z,10Z,13Z,16Z,19Z))  (cytosol)
   Genes: PHATRDRAFT_9794 or PHATRDRAFT_49462 or PHATRDRAFT_49544 or PHATRDRAFT_31662

40. Acyl-CoA: diacylglycerol acyltransferase (16:1(9Z)/20:5(5Z,8Z,11Z,14Z,17Z)/18:2(9Z,12Z))
   1,2-Diacyl-sn-glycerol(16:1(9Z)/20:5(5Z,8Z,11Z,14Z,17Z)) + Linoleic coenzyme A -> CoA + Triacylglycerol (16:1(9Z)/20:5(5Z,8Z,11Z,14Z,17Z)/18:2(9Z,12Z))  (cytosol)
   Genes: PHATRDRAFT_9794 or PHATRDRAFT_49462 or PHATRDRAFT_49544 or PHATRDRAFT_31662

41. Acyl-CoA: diacylglycerol acyltransferase (16:1(9Z)/20:5(5Z,8Z,11Z,14Z,17Z)/18:1(9Z))
   1,2-Diacyl-sn-glycerol(16:1(9Z)/20:5(5Z,8Z,11Z,14Z,17Z)) + Octadecenoyl-CoA (n-C18:1CoA) -> CoA + Triacylglycerol (16:1(9Z)/20:5(5Z,8Z,11Z,14Z,17Z)/18:1(9Z))  (cytosol)
   Genes: PHATRDRAFT_9794 or PHATRDRAFT_49462 or PHATRDRAFT_49544 or PHATRDRAFT_31662

42. Acyl-CoA: diacylglycerol acyltransferase (14:0/20:5(5Z,8Z,11Z,14Z,17Z)/16:1(9Z))
   1,2-Diacyl-sn-glycerol(14:0/20:5(5Z,8Z,11Z,14Z,17Z)) + Hexadecenoyl-CoA (n-C16:1CoA) -> CoA + Triacylglycerol (14:0/20:5(5Z,8Z,11Z,14Z,17Z)/16:1(9Z))  (cytosol)
   Genes: PHATRDRAFT_9794 or PHATRDRAFT_49462 or PHATRDRAFT_49544 or PHATRDRAFT_31662

43. Acyl-CoA: diacylglycerol acyltransferase (16:0/20:5(5Z,8Z,11Z,14Z,17Z)/16:0)
   1,2-Diacyl-sn-glycerol(16:0/20:5(5Z,8Z,11Z,14Z,17Z)) + Palmitoyl-CoA (n-C16:0CoA) -> CoA + Triacylglycerol (16:0/20:5(5Z,8Z,11Z,14Z,17Z)/16:0)  (cytosol)
   Genes: PHATRDRAFT_9794 or PHATRDRAFT_49462 or PHATRDRAFT_49544 or PHATRDRAFT_31662

44. Acyl-CoA: diacylglycerol acyltransferase (18:1(9Z)/16:1(9Z)/16:1(9Z))
   1,2-Diacyl-sn-glycerol (1-(9Z)-octadecenoyl,2-(9Z)-hexadecenoyl, 18:1(9Z)/16:1(9Z)) + Hexadecenoyl-CoA (n-C16:1CoA) -> CoA + Triacylglycerol (18:1(9Z)/16:1(9Z)/16:1(9Z))  (cytosol)
   Genes: PHATRDRAFT_9794 or PHATRDRAFT_49462 or PHATRDRAFT_49544 or PHATRDRAFT_31662

45. Acyl-CoA: diacylglycerol acyltransferase (16:1(9Z)/20:4(5Z,8Z,11Z,14Z)/16:1(9Z))
   1,2-Diacyl-sn-glycerol(16:1(9Z)/20:4(5Z,8Z,11Z,14Z)) + Hexadecenoyl-CoA (n-C16:1CoA) -> CoA + Triacylglycerol (16:1(9Z)/20:4(5Z,8Z,11Z,14Z)/16:1(9Z))  (cytosol)
   Genes: PHATRDRAFT_9794 or PHATRDRAFT_49462 or PHATRDRAFT_49544 or PHATRDRAFT_31662

46. Acyl-CoA: diacylglycerol acyltransferase (16:0/16:1(9Z)/16:1(9Z))
   1,2-Diacyl-sn-glycerol(16:0/16:1(9Z)) + Hexadecenoyl-CoA (n-C16:1CoA) -> CoA + Triacylglycerol (16:0/16:1(9Z)/16:1(9Z))  (cytosol)
   Genes: PHATRDRAFT_9794 or PHATRDRAFT_49462 or PHATRDRAFT_49544 or PHATRDRAFT_31662

47. Acyl-CoA: diacylglycerol acyltransferase (20:5(5Z,8Z,11Z,14Z,17Z)/20:5(5Z,8Z,11Z,14Z,17Z)/18:2(9Z,12Z))
   1,2-Diacyl-sn-glycerol(20:5(5Z,8Z,11Z,14Z,17Z)/20:5(5Z,8Z,11Z,14Z,17Z)) + Linoleic coenzyme A -> CoA + Triacylglycerol (20:5(5Z,8Z,11Z,14Z,17Z)/20:5(5Z,8Z,11Z,14Z,17Z)/18:2(9Z,12Z))  (cytosol)
   Genes: PHATRDRAFT_9794 or PHATRDRAFT_49462 or PHATRDRAFT_49544 or PHATRDRAFT_31662

48. Acyl-CoA: diacylglycerol acyltransferase (20:5(5Z,8Z,11Z,14Z,17Z)/20:5(5Z,8Z,11Z,14Z,17Z)/18:3(6Z,9Z,12Z))
   1,2-Diacyl-sn-glycerol(20:5(5Z,8Z,11Z,14Z,17Z)/20:5(5Z,8Z,11Z,14Z,17Z)) + Gamma-linolenoyl-CoA -> CoA + Triacylglycerol (20:5(5Z,8Z,11Z,14Z,17Z)/20:5(5Z,8Z,11Z,14Z,17Z)/18:3(6Z,9Z,12Z))  (cytosol)
   Genes: PHATRDRAFT_9794 or PHATRDRAFT_49462 or PHATRDRAFT_49544 or PHATRDRAFT_31662

49. Acyl-CoA: diacylglycerol acyltransferase (20:5(5Z,8Z,11Z,14Z,17Z)/20:5(5Z,8Z,11Z,14Z,17Z)/22:6(4Z,7Z,10Z,13Z,16Z,19Z))
   1,2-Diacyl-sn-glycerol(20:5(5Z,8Z,11Z,14Z,17Z)/20:5(5Z,8Z,11Z,14Z,17Z)) + Cervonyl coenzyme A -> CoA + Triacylglycerol (20:5(5Z,8Z,11Z,14Z,17Z)/20:5(5Z,8Z,11Z,14Z,17Z)/22:6(4Z,7Z,10Z,13Z,16Z,19Z))  (cytosol)
   Genes: PHATRDRAFT_9794 or PHATRDRAFT_49462 or PHATRDRAFT_49544 or PHATRDRAFT_31662

50. Acyl-CoA: diacylglycerol acyltransferase (16:0/16:1(9Z)/16:0)
   1,2-Diacyl-sn-glycerol(16:0/16:1(9Z)) + Palmitoyl-CoA (n-C16:0CoA) -> CoA + Triacylglycerol (16:0/16:1(9Z)/16:0)  (cytosol)
   Genes: PHATRDRAFT_9794 or PHATRDRAFT_49462 or PHATRDRAFT_49544 or PHATRDRAFT_31662

51. Acyl-CoA: diacylglycerol acyltransferase (16:1(9Z)/14:0/16:1(9Z))
   1,2-Diacyl-sn-glycerol(16:1(9Z)/14:0) + Hexadecenoyl-CoA (n-C16:1CoA) -> CoA + Triacylglycerol (16:1(9Z)/14:0/16:1(9Z))  (cytosol)
   Genes: PHATRDRAFT_9794 or PHATRDRAFT_49462 or PHATRDRAFT_49544 or PHATRDRAFT_31662

52. Acyl-CoA: diacylglycerol acyltransferase (16:1(9Z)/20:5(5Z,8Z,11Z,14Z,17Z)/18:3(6Z,9Z,12Z))
   1,2-Diacyl-sn-glycerol(16:1(9Z)/20:5(5Z,8Z,11Z,14Z,17Z)) + Gamma-linolenoyl-CoA -> CoA + Triacylglycerol (16:1(9Z)/20:5(5Z,8Z,11Z,14Z,17Z)/18:3(6Z,9Z,12Z))  (cytosol)
   Genes: PHATRDRAFT_9794 or PHATRDRAFT_49462 or PHATRDRAFT_49544 or PHATRDRAFT_31662

53. Acyl-CoA: diacylglycerol acyltransferase (16:1(9Z)/20:5(5Z,8Z,11Z,14Z,17Z)/20:4(5Z,8Z,11Z,14Z))
   1,2-Diacyl-sn-glycerol(16:1(9Z)/20:5(5Z,8Z,11Z,14Z,17Z)) + C20:4-CoA -> CoA + Triacylglycerol (16:1(9Z)/20:5(5Z,8Z,11Z,14Z,17Z)/20:4(5Z,8Z,11Z,14Z))  (cytosol)
   Genes: PHATRDRAFT_9794 or PHATRDRAFT_49462 or PHATRDRAFT_49544 or PHATRDRAFT_31662

54. Phospholipid: diacylglycerol acyltransferase (16:1(9Z)/14:0/18:3(6Z,9Z,12Z))
   1,2-Diacyl-sn-glycerol(16:1(9Z)/14:0) + Phosphatidylethanolamine(18:0/18:3(6Z,9Z,12Z)) -> 1-Acyl-sn-glycero-3-phosphoethanolamine (n-C18:0) + Triacylglycerol (16:1(9Z)/14:0/18:3(6Z,9Z,12Z))  (cytosol)
   Genes: PHATRDRAFT_49702

55. Phospholipid: diacylglycerol acyltransferase (16:1(9Z)/14:0/18:3(6Z,9Z,12Z))
   1,2-Diacyl-sn-glycerol(16:1(9Z)/14:0) + Phosphatidylethanolamine(18:2(9Z,12Z)/18:3(6Z,9Z,12Z)) -> 1-18:2(9Z,12Z)-2-lysophosphatidylethanolamine + Triacylglycerol (16:1(9Z)/14:0/18:3(6Z,9Z,12Z))  (cytosol)
   Genes: PHATRDRAFT_49702

56. Acyl-CoA: diacylglycerol acyltransferase (14:0/20:5(5Z,8Z,11Z,14Z,17Z)/20:5(5Z,8Z,11Z,14Z,17Z))
   1,2-Diacyl-sn-glycerol(14:0/20:5(5Z,8Z,11Z,14Z,17Z)) + Timnodonyl coenzyme A -> CoA + Triacylglycerol (14:0/20:5(5Z,8Z,11Z,14Z,17Z)/20:5(5Z,8Z,11Z,14Z,17Z))  (cytosol)
   Genes: PHATRDRAFT_9794 or PHATRDRAFT_49462 or PHATRDRAFT_49544 or PHATRDRAFT_31662

57. Acyl-CoA: diacylglycerol acyltransferase (18:1(9Z)/20:5(5Z,8Z,11Z,14Z,17Z)/20:5(5Z,8Z,11Z,14Z,17Z))
   1,2-Diacyl-sn-glycerol(18:1(9Z)/20:5(5Z,8Z,11Z,14Z,17Z)) + Timnodonyl coenzyme A -> CoA + Triacylglycerol (18:1(9Z)/20:5(5Z,8Z,11Z,14Z,17Z)/20:5(5Z,8Z,11Z,14Z,17Z))  (cytosol)
   Genes: PHATRDRAFT_9794 or PHATRDRAFT_49462 or PHATRDRAFT_49544 or PHATRDRAFT_31662

58. Acyl-CoA: diacylglycerol acyltransferase (16:1(9Z)/20:5(5Z,8Z,11Z,14Z,17Z)/16:0)
   1,2-Diacyl-sn-glycerol(16:1(9Z)/20:5(5Z,8Z,11Z,14Z,17Z)) + Palmitoyl-CoA (n-C16:0CoA) -> CoA + Triacylglycerol (16:1(9Z)/20:5(5Z,8Z,11Z,14Z,17Z)/16:0)  (cytosol)
   Genes: PHATRDRAFT_9794 or PHATRDRAFT_49462 or PHATRDRAFT_49544 or PHATRDRAFT_31662

59. Acyl-CoA: diacylglycerol acyltransferase (20:5(5Z,8Z,11Z,14Z,17Z)/20:5(5Z,8Z,11Z,14Z,17Z)/16:0)
   1,2-Diacyl-sn-glycerol(20:5(5Z,8Z,11Z,14Z,17Z)/20:5(5Z,8Z,11Z,14Z,17Z)) + Palmitoyl-CoA (n-C16:0CoA) -> CoA + Triacylglycerol (20:5(5Z,8Z,11Z,14Z,17Z)/20:5(5Z,8Z,11Z,14Z,17Z)/16:0)  (cytosol)
   Genes: PHATRDRAFT_9794 or PHATRDRAFT_49462 or PHATRDRAFT_49544 or PHATRDRAFT_31662

60. Acyl-CoA: diacylglycerol acyltransferase (16:0/20:5(5Z,8Z,11Z,14Z,17Z)/20:5(5Z,8Z,11Z,14Z,17Z))
   1,2-Diacyl-sn-glycerol(16:0/20:5(5Z,8Z,11Z,14Z,17Z)) + Timnodonyl coenzyme A -> CoA + Triacylglycerol (16:0/20:5(5Z,8Z,11Z,14Z,17Z)/20:5(5Z,8Z,11Z,14Z,17Z))  (cytosol)
   Genes: PHATRDRAFT_9794 or PHATRDRAFT_49462 or PHATRDRAFT_49544 or PHATRDRAFT_31662

61. Acyl-CoA: diacylglycerol acyltransferase (16:1(9Z)/20:5(5Z,8Z,11Z,14Z,17Z)/16:1(9Z))
   1,2-Diacyl-sn-glycerol(16:1(9Z)/20:5(5Z,8Z,11Z,14Z,17Z)) + Hexadecenoyl-CoA (n-C16:1CoA) -> CoA + Triacylglycerol (16:1(9Z)/20:5(5Z,8Z,11Z,14Z,17Z)/16:1(9Z))  (cytosol)
   Genes: PHATRDRAFT_9794 or PHATRDRAFT_49462 or PHATRDRAFT_49544 or PHATRDRAFT_31662

62. Acyl-CoA: diacylglycerol acyltransferase (16:1(9Z)/16:1(9Z)/16:1(9Z))
   1,2-Diacyl-sn-glycerol (dihexadec-9-enoyl, n-C16:1) + Hexadecenoyl-CoA (n-C16:1CoA) -> CoA + Triacylglycerol (16:1(9Z)/16:1(9Z)/16:1(9Z))  (cytosol)
   Genes: PHATRDRAFT_9794 or PHATRDRAFT_49462 or PHATRDRAFT_49544 or PHATRDRAFT_31662

63. Phospholipid: diacylglycerol acyltransferase (16:1(9Z)/14:0/18:3(6Z,9Z,12Z))
   1,2-Diacyl-sn-glycerol(16:1(9Z)/14:0) + Phosphatidylethanolamine(18:1(9Z)/18:3(6Z,9Z,12Z)) -> 1-Acyl-sn-glycero-3-phosphoethanolamine (n-C18:1) + Triacylglycerol (16:1(9Z)/14:0/18:3(6Z,9Z,12Z))  (cytosol)
   Genes: PHATRDRAFT_49702

64. Phospholipid: diacylglycerol acyltransferase (16:1(9Z)/14:0/18:3(6Z,9Z,12Z))
   1,2-Diacyl-sn-glycerol(16:1(9Z)/14:0) + Phosphatidylethanolamine(20:5(5Z,8Z,11Z,14Z,17Z)/18:3(6Z,9Z,12Z)) -> 1-20:5(5Z,8Z,11Z,14Z,17Z)-2-lysophosphatidylethanolamine + Triacylglycerol (16:1(9Z)/14:0/18:3(6Z,9Z,12Z))  (cytosol)
   Genes: PHATRDRAFT_49702

65. Phospholipid: diacylglycerol acyltransferase (16:1(9Z)/14:0/18:3(6Z,9Z,12Z))
   1,2-Diacyl-sn-glycerol(16:1(9Z)/14:0) + Phosphatidylethanolamine(22:6(4Z,7Z,10Z,13Z,16Z,19Z)/18:3(6Z,9Z,12Z)) -> 1-22:6(4Z,7Z,10Z,13Z,16Z,19Z)-2-lysophosphatidylethanolamine + Triacylglycerol (16:1(9Z)/14:0/18:3(6Z,9Z,12Z))  (cytosol)
   Genes: PHATRDRAFT_49702

66. Phospholipid: diacylglycerol acyltransferase (16:0/16:0/18:3(6Z,9Z,12Z))
   1,2-Diacyl-sn-glycerol (dihexadecanoyl, n-C16:0) + Phosphatidylcholine(14:0/18:3(6Z,9Z,12Z)) -> 1-14:0-2-lysophosphatidylcholine + Triacylglycerol (16:0/16:0/18:3(6Z,9Z,12Z))  (cytosol)
   Genes: PHATRDRAFT_49702

67. Acyl-CoA: diacylglycerol acyltransferase (16:1(9Z)/20:5(5Z,8Z,11Z,14Z,17Z)/20:5(5Z,8Z,11Z,14Z,17Z))
   1,2-Diacyl-sn-glycerol(16:1(9Z)/20:5(5Z,8Z,11Z,14Z,17Z)) + Timnodonyl coenzyme A -> CoA + Triacylglycerol (16:1(9Z)/20:5(5Z,8Z,11Z,14Z,17Z)/20:5(5Z,8Z,11Z,14Z,17Z))  (cytosol)
   Genes: PHATRDRAFT_9794 or PHATRDRAFT_49462 or PHATRDRAFT_49544 or PHATRDRAFT_31662

68. Acyl-CoA: diacylglycerol acyltransferase (20:5(5Z,8Z,11Z,14Z,17Z)/20:5(5Z,8Z,11Z,14Z,17Z)/20:4(5Z,8Z,11Z,14Z))
   1,2-Diacyl-sn-glycerol(20:5(5Z,8Z,11Z,14Z,17Z)/20:5(5Z,8Z,11Z,14Z,17Z)) + C20:4-CoA -> CoA + Triacylglycerol (20:5(5Z,8Z,11Z,14Z,17Z)/20:5(5Z,8Z,11Z,14Z,17Z)/20:4(5Z,8Z,11Z,14Z))  (cytosol)
   Genes: PHATRDRAFT_9794 or PHATRDRAFT_49462 or PHATRDRAFT_49544 or PHATRDRAFT_31662

69. Acyl-CoA: diacylglycerol acyltransferase (20:5(5Z,8Z,11Z,14Z,17Z)/20:5(5Z,8Z,11Z,14Z,17Z)/20:5(5Z,8Z,11Z,14Z,17Z))
   1,2-Diacyl-sn-glycerol(20:5(5Z,8Z,11Z,14Z,17Z)/20:5(5Z,8Z,11Z,14Z,17Z)) + Timnodonyl coenzyme A -> CoA + Triacylglycerol (20:5(5Z,8Z,11Z,14Z,17Z)/20:5(5Z,8Z,11Z,14Z,17Z)/20:5(5Z,8Z,11Z,14Z,17Z))  (cytosol)
   Genes: PHATRDRAFT_9794 or PHATRDRAFT_49462 or PHATRDRAFT_49544 or PHATRDRAFT_31662

70. Phospholipid: diacylglycerol acyltransferase (16:1(9Z)/20:4(5Z,8Z,11Z,14Z)/20:4(5Z,8Z,11Z,14Z))
   1,2-Diacyl-sn-glycerol(16:1(9Z)/20:4(5Z,8Z,11Z,14Z)) + Phosphatidylcholine(14:0/20:4(5Z,8Z,11Z,14Z)) -> 1-14:0-2-lysophosphatidylcholine + Triacylglycerol (16:1(9Z)/20:4(5Z,8Z,11Z,14Z)/20:4(5Z,8Z,11Z,14Z))  (cytosol)
   Genes: PHATRDRAFT_49702

71. Phospholipid: diacylglycerol acyltransferase (16:0/16:0/18:3(6Z,9Z,12Z))
   1,2-Diacyl-sn-glycerol (dihexadecanoyl, n-C16:0) + Phosphatidylcholine(16:0/18:3(6Z,9Z,12Z)) -> 1-16:0-2-lysophosphatidylcholine + Triacylglycerol (16:0/16:0/18:3(6Z,9Z,12Z))  (cytosol)
   Genes: PHATRDRAFT_49702

72. Phospholipid: diacylglycerol acyltransferase (16:0/16:0/18:3(6Z,9Z,12Z))
   1,2-Diacyl-sn-glycerol (dihexadecanoyl, n-C16:0) + Phosphatidylcholine(16:1(9Z)/18:3(6Z,9Z,12Z)) -> 1-16:1(9Z)-2-lysophosphatidylcholine + Triacylglycerol (16:0/16:0/18:3(6Z,9Z,12Z))  (cytosol)
   Genes: PHATRDRAFT_49702

73. Phospholipid: diacylglycerol acyltransferase (16:0/16:0/18:3(6Z,9Z,12Z))
   1,2-Diacyl-sn-glycerol (dihexadecanoyl, n-C16:0) + Phosphatidylcholine(18:0/18:3(6Z,9Z,12Z)) -> 1-18:0-2-lysophosphatidylcholine + Triacylglycerol (16:0/16:0/18:3(6Z,9Z,12Z))  (cytosol)
   Genes: PHATRDRAFT_49702

74. Phospholipid: diacylglycerol acyltransferase (16:0/16:0/18:3(6Z,9Z,12Z))
   1,2-Diacyl-sn-glycerol (dihexadecanoyl, n-C16:0) + Phosphatidylcholine(18:2(9Z,12Z)/18:3(6Z,9Z,12Z)) -> 1-18:2(9Z,12Z)-2-lysophosphatidylcholine + Triacylglycerol (16:0/16:0/18:3(6Z,9Z,12Z))  (cytosol)
   Genes: PHATRDRAFT_49702

75. Phospholipid: diacylglycerol acyltransferase (16:0/16:0/18:3(6Z,9Z,12Z))
   1,2-Diacyl-sn-glycerol (dihexadecanoyl, n-C16:0) + Phosphatidylcholine(18:1(9Z)/18:3(6Z,9Z,12Z)) -> 1-18:1(9Z)-2-lysophosphatidylcholine + Triacylglycerol (16:0/16:0/18:3(6Z,9Z,12Z))  (cytosol)
   Genes: PHATRDRAFT_49702

76. Phospholipid: diacylglycerol acyltransferase (16:0/16:0/18:3(6Z,9Z,12Z))
   1,2-Diacyl-sn-glycerol (dihexadecanoyl, n-C16:0) + Phosphatidylcholine(20:5(5Z,8Z,11Z,14Z,17Z)/18:3(6Z,9Z,12Z)) -> 1-20:5(5Z,8Z,11Z,14Z,17Z)-2-lysophosphatidylcholine + Triacylglycerol (16:0/16:0/18:3(6Z,9Z,12Z))  (cytosol)
   Genes: PHATRDRAFT_49702

77. Phospholipid: diacylglycerol acyltransferase (16:0/16:0/18:3(6Z,9Z,12Z))
   1,2-Diacyl-sn-glycerol (dihexadecanoyl, n-C16:0) + Phosphatidylcholine(22:6(4Z,7Z,10Z,13Z,16Z,19Z)/18:3(6Z,9Z,12Z)) -> 1-22:6(4Z,7Z,10Z,13Z,16Z,19Z)-2-lysophosphatidylcholine + Triacylglycerol (16:0/16:0/18:3(6Z,9Z,12Z))  (cytosol)
   Genes: PHATRDRAFT_49702

78. Phospholipid: diacylglycerol acyltransferase (16:0/16:0/18:3(6Z,9Z,12Z))
   1,2-Diacyl-sn-glycerol (dihexadecanoyl, n-C16:0) + Phosphatidylethanolamine(14:0/18:3(6Z,9Z,12Z)) -> 1-Acyl-sn-glycero-3-phosphoethanolamine (n-C14:0) + Triacylglycerol (16:0/16:0/18:3(6Z,9Z,12Z))  (cytosol)
   Genes: PHATRDRAFT_49702

79. Phospholipid: diacylglycerol acyltransferase (16:1(9Z)/20:4(5Z,8Z,11Z,14Z)/20:4(5Z,8Z,11Z,14Z))
   1,2-Diacyl-sn-glycerol(16:1(9Z)/20:4(5Z,8Z,11Z,14Z)) + Phosphatidylcholine(16:0/20:4(5Z,8Z,11Z,14Z)) -> 1-16:0-2-lysophosphatidylcholine + Triacylglycerol (16:1(9Z)/20:4(5Z,8Z,11Z,14Z)/20:4(5Z,8Z,11Z,14Z))  (cytosol)
   Genes: PHATRDRAFT_49702

80. Phospholipid: diacylglycerol acyltransferase (16:1(9Z)/20:4(5Z,8Z,11Z,14Z)/20:4(5Z,8Z,11Z,14Z))
   1,2-Diacyl-sn-glycerol(16:1(9Z)/20:4(5Z,8Z,11Z,14Z)) + Phosphatidylcholine(16:1(9Z)/20:4(5Z,8Z,11Z,14Z)) -> 1-16:1(9Z)-2-lysophosphatidylcholine + Triacylglycerol (16:1(9Z)/20:4(5Z,8Z,11Z,14Z)/20:4(5Z,8Z,11Z,14Z))  (cytosol)
   Genes: PHATRDRAFT_49702

81. Phospholipid: diacylglycerol acyltransferase (16:1(9Z)/20:4(5Z,8Z,11Z,14Z)/20:4(5Z,8Z,11Z,14Z))
   1,2-Diacyl-sn-glycerol(16:1(9Z)/20:4(5Z,8Z,11Z,14Z)) + Phosphatidylcholine(18:0/20:4(5Z,8Z,11Z,14Z)) -> 1-18:0-2-lysophosphatidylcholine + Triacylglycerol (16:1(9Z)/20:4(5Z,8Z,11Z,14Z)/20:4(5Z,8Z,11Z,14Z))  (cytosol)
   Genes: PHATRDRAFT_49702

82. Phospholipid: diacylglycerol acyltransferase (16:1(9Z)/20:4(5Z,8Z,11Z,14Z)/20:4(5Z,8Z,11Z,14Z))
   1,2-Diacyl-sn-glycerol(16:1(9Z)/20:4(5Z,8Z,11Z,14Z)) + Phosphatidylcholine(18:2(9Z,12Z)/20:4(5Z,8Z,11Z,14Z)) -> 1-18:2(9Z,12Z)-2-lysophosphatidylcholine + Triacylglycerol (16:1(9Z)/20:4(5Z,8Z,11Z,14Z)/20:4(5Z,8Z,11Z,14Z))  (cytosol)
   Genes: PHATRDRAFT_49702

83. Phospholipid: diacylglycerol acyltransferase (16:1(9Z)/20:4(5Z,8Z,11Z,14Z)/20:4(5Z,8Z,11Z,14Z))
   1,2-Diacyl-sn-glycerol(16:1(9Z)/20:4(5Z,8Z,11Z,14Z)) + Phosphatidylcholine(18:1(9Z)/20:4(5Z,8Z,11Z,14Z)) -> 1-18:1(9Z)-2-lysophosphatidylcholine + Triacylglycerol (16:1(9Z)/20:4(5Z,8Z,11Z,14Z)/20:4(5Z,8Z,11Z,14Z))  (cytosol)
   Genes: PHATRDRAFT_49702

84. Phospholipid: diacylglycerol acyltransferase (16:1(9Z)/20:4(5Z,8Z,11Z,14Z)/20:4(5Z,8Z,11Z,14Z))
   1,2-Diacyl-sn-glycerol(16:1(9Z)/20:4(5Z,8Z,11Z,14Z)) + Phosphatidylcholine(20:5(5Z,8Z,11Z,14Z,17Z)/20:4(5Z,8Z,11Z,14Z)) -> 1-20:5(5Z,8Z,11Z,14Z,17Z)-2-lysophosphatidylcholine + Triacylglycerol (16:1(9Z)/20:4(5Z,8Z,11Z,14Z)/20:4(5Z,8Z,11Z,14Z))  (cytosol)
   Genes: PHATRDRAFT_49702

85. Phospholipid: diacylglycerol acyltransferase (16:1(9Z)/20:4(5Z,8Z,11Z,14Z)/20:4(5Z,8Z,11Z,14Z))
   1,2-Diacyl-sn-glycerol(16:1(9Z)/20:4(5Z,8Z,11Z,14Z)) + Phosphatidylcholine(22:6(4Z,7Z,10Z,13Z,16Z,19Z)/20:4(5Z,8Z,11Z,14Z)) -> 1-22:6(4Z,7Z,10Z,13Z,16Z,19Z)-2-lysophosphatidylcholine + Triacylglycerol (16:1(9Z)/20:4(5Z,8Z,11Z,14Z)/20:4(5Z,8Z,11Z,14Z))  (cytosol)
   Genes: PHATRDRAFT_49702

86. Phospholipid: diacylglycerol acyltransferase (16:0/16:0/18:3(6Z,9Z,12Z))
   1,2-Diacyl-sn-glycerol (dihexadecanoyl, n-C16:0) + Phosphatidylethanolamine(16:0/18:3(6Z,9Z,12Z)) -> 1-Acyl-sn-glycero-3-phosphoethanolamine (n-C16:0) + Triacylglycerol (16:0/16:0/18:3(6Z,9Z,12Z))  (cytosol)
   Genes: PHATRDRAFT_49702

87. Phospholipid: diacylglycerol acyltransferase (16:0/16:0/18:3(6Z,9Z,12Z))
   1,2-Diacyl-sn-glycerol (dihexadecanoyl, n-C16:0) + Phosphatidylethanolamine(16:1(9Z)/18:3(6Z,9Z,12Z)) -> 1-Acyl-sn-glycero-3-phosphoethanolamine (n-C16:1) + Triacylglycerol (16:0/16:0/18:3(6Z,9Z,12Z))  (cytosol)
   Genes: PHATRDRAFT_49702

88. Phospholipid: diacylglycerol acyltransferase (16:0/16:0/18:3(6Z,9Z,12Z))
   1,2-Diacyl-sn-glycerol (dihexadecanoyl, n-C16:0) + Phosphatidylethanolamine(18:0/18:3(6Z,9Z,12Z)) -> 1-Acyl-sn-glycero-3-phosphoethanolamine (n-C18:0) + Triacylglycerol (16:0/16:0/18:3(6Z,9Z,12Z))  (cytosol)
   Genes: PHATRDRAFT_49702

89. Phospholipid: diacylglycerol acyltransferase (16:1(9Z)/20:4(5Z,8Z,11Z,14Z)/20:4(5Z,8Z,11Z,14Z))
   1,2-Diacyl-sn-glycerol(16:1(9Z)/20:4(5Z,8Z,11Z,14Z)) + Phosphatidylethanolamine(14:0/20:4(5Z,8Z,11Z,14Z)) -> 1-Acyl-sn-glycero-3-phosphoethanolamine (n-C14:0) + Triacylglycerol (16:1(9Z)/20:4(5Z,8Z,11Z,14Z)/20:4(5Z,8Z,11Z,14Z))  (cytosol)
   Genes: PHATRDRAFT_49702

90. Phospholipid: diacylglycerol acyltransferase (16:0/16:0/18:3(6Z,9Z,12Z))
   1,2-Diacyl-sn-glycerol (dihexadecanoyl, n-C16:0) + Phosphatidylethanolamine(18:2(9Z,12Z)/18:3(6Z,9Z,12Z)) -> 1-18:2(9Z,12Z)-2-lysophosphatidylethanolamine + Triacylglycerol (16:0/16:0/18:3(6Z,9Z,12Z))  (cytosol)
   Genes: PHATRDRAFT_49702

91. Phospholipid: diacylglycerol acyltransferase (16:1(9Z)/20:4(5Z,8Z,11Z,14Z)/20:4(5Z,8Z,11Z,14Z))
   1,2-Diacyl-sn-glycerol(16:1(9Z)/20:4(5Z,8Z,11Z,14Z)) + Phosphatidylethanolamine(16:0/20:4(5Z,8Z,11Z,14Z)) -> 1-Acyl-sn-glycero-3-phosphoethanolamine (n-C16:0) + Triacylglycerol (16:1(9Z)/20:4(5Z,8Z,11Z,14Z)/20:4(5Z,8Z,11Z,14Z))  (cytosol)
   Genes: PHATRDRAFT_49702

92. Phospholipid: diacylglycerol acyltransferase (16:1(9Z)/20:4(5Z,8Z,11Z,14Z)/20:4(5Z,8Z,11Z,14Z))
   1,2-Diacyl-sn-glycerol(16:1(9Z)/20:4(5Z,8Z,11Z,14Z)) + Phosphatidylethanolamine(16:1(9Z)/20:4(5Z,8Z,11Z,14Z)) -> 1-Acyl-sn-glycero-3-phosphoethanolamine (n-C16:1) + Triacylglycerol (16:1(9Z)/20:4(5Z,8Z,11Z,14Z)/20:4(5Z,8Z,11Z,14Z))  (cytosol)
   Genes: PHATRDRAFT_49702

93. Phospholipid: diacylglycerol acyltransferase (16:1(9Z)/20:4(5Z,8Z,11Z,14Z)/20:4(5Z,8Z,11Z,14Z))
   1,2-Diacyl-sn-glycerol(16:1(9Z)/20:4(5Z,8Z,11Z,14Z)) + Phosphatidylethanolamine(18:0/20:4(5Z,8Z,11Z,14Z)) -> 1-Acyl-sn-glycero-3-phosphoethanolamine (n-C18:0) + Triacylglycerol (16:1(9Z)/20:4(5Z,8Z,11Z,14Z)/20:4(5Z,8Z,11Z,14Z))  (cytosol)
   Genes: PHATRDRAFT_49702

94. Phospholipid: diacylglycerol acyltransferase (16:1(9Z)/20:4(5Z,8Z,11Z,14Z)/20:4(5Z,8Z,11Z,14Z))
   1,2-Diacyl-sn-glycerol(16:1(9Z)/20:4(5Z,8Z,11Z,14Z)) + Phosphatidylethanolamine(18:2(9Z,12Z)/20:4(5Z,8Z,11Z,14Z)) -> 1-18:2(9Z,12Z)-2-lysophosphatidylethanolamine + Triacylglycerol (16:1(9Z)/20:4(5Z,8Z,11Z,14Z)/20:4(5Z,8Z,11Z,14Z))  (cytosol)
   Genes: PHATRDRAFT_49702

95. Phospholipid: diacylglycerol acyltransferase (16:1(9Z)/20:4(5Z,8Z,11Z,14Z)/20:4(5Z,8Z,11Z,14Z))
   1,2-Diacyl-sn-glycerol(16:1(9Z)/20:4(5Z,8Z,11Z,14Z)) + Phosphatidylethanolamine(18:1(9Z)/20:4(5Z,8Z,11Z,14Z)) -> 1-Acyl-sn-glycero-3-phosphoethanolamine (n-C18:1) + Triacylglycerol (16:1(9Z)/20:4(5Z,8Z,11Z,14Z)/20:4(5Z,8Z,11Z,14Z))  (cytosol)
   Genes: PHATRDRAFT_49702

96. Phospholipid: diacylglycerol acyltransferase (16:0/16:0/18:3(6Z,9Z,12Z))
   1,2-Diacyl-sn-glycerol (dihexadecanoyl, n-C16:0) + Phosphatidylethanolamine(18:1(9Z)/18:3(6Z,9Z,12Z)) -> 1-Acyl-sn-glycero-3-phosphoethanolamine (n-C18:1) + Triacylglycerol (16:0/16:0/18:3(6Z,9Z,12Z))  (cytosol)
   Genes: PHATRDRAFT_49702

97. Phospholipid: diacylglycerol acyltransferase (16:0/16:0/18:3(6Z,9Z,12Z))
   1,2-Diacyl-sn-glycerol (dihexadecanoyl, n-C16:0) + Phosphatidylethanolamine(20:5(5Z,8Z,11Z,14Z,17Z)/18:3(6Z,9Z,12Z)) -> 1-20:5(5Z,8Z,11Z,14Z,17Z)-2-lysophosphatidylethanolamine + Triacylglycerol (16:0/16:0/18:3(6Z,9Z,12Z))  (cytosol)
   Genes: PHATRDRAFT_49702

98. Phospholipid: diacylglycerol acyltransferase (16:0/16:0/18:3(6Z,9Z,12Z))
   1,2-Diacyl-sn-glycerol (dihexadecanoyl, n-C16:0) + Phosphatidylethanolamine(22:6(4Z,7Z,10Z,13Z,16Z,19Z)/18:3(6Z,9Z,12Z)) -> 1-22:6(4Z,7Z,10Z,13Z,16Z,19Z)-2-lysophosphatidylethanolamine + Triacylglycerol (16:0/16:0/18:3(6Z,9Z,12Z))  (cytosol)
   Genes: PHATRDRAFT_49702

99. Phospholipid: diacylglycerol acyltransferase (14:0/20:4(5Z,8Z,11Z,14Z)/16:1(9Z))
   1,2-Diacyl-sn-glycerol(14:0/20:4(5Z,8Z,11Z,14Z)) + Phosphatidylcholine(14:0/16:1(9Z)) -> 1-14:0-2-lysophosphatidylcholine + Triacylglycerol (14:0/20:4(5Z,8Z,11Z,14Z)/16:1(9Z))  (cytosol)
   Genes: PHATRDRAFT_49702

100. Phospholipid: diacylglycerol acyltransferase (14:0/20:4(5Z,8Z,11Z,14Z)/16:1(9Z))
   1,2-Diacyl-sn-glycerol(14:0/20:4(5Z,8Z,11Z,14Z)) + Phosphatidylcholine(16:0/16:1(9Z)) -> 1-16:0-2-lysophosphatidylcholine + Triacylglycerol (14:0/20:4(5Z,8Z,11Z,14Z)/16:1(9Z))  (cytosol)
   Genes: PHATRDRAFT_49702

101. Phospholipid: diacylglycerol acyltransferase (14:0/20:4(5Z,8Z,11Z,14Z)/16:1(9Z))
   1,2-Diacyl-sn-glycerol(14:0/20:4(5Z,8Z,11Z,14Z)) + Phosphatidylcholine(16:1(9Z)/16:1(9Z)) -> 1-16:1(9Z)-2-lysophosphatidylcholine + Triacylglycerol (14:0/20:4(5Z,8Z,11Z,14Z)/16:1(9Z))  (cytosol)
   Genes: PHATRDRAFT_49702

102. Phospholipid: diacylglycerol acyltransferase (14:0/20:4(5Z,8Z,11Z,14Z)/16:1(9Z))
   1,2-Diacyl-sn-glycerol(14:0/20:4(5Z,8Z,11Z,14Z)) + Phosphatidylcholine(18:0/16:1(9Z)) -> 1-18:0-2-lysophosphatidylcholine + Triacylglycerol (14:0/20:4(5Z,8Z,11Z,14Z)/16:1(9Z))  (cytosol)
   Genes: PHATRDRAFT_49702

103. Phospholipid: diacylglycerol acyltransferase (14:0/20:4(5Z,8Z,11Z,14Z)/16:1(9Z))
   1,2-Diacyl-sn-glycerol(14:0/20:4(5Z,8Z,11Z,14Z)) + Phosphatidylcholine(18:1(9Z)/16:1(9Z)) -> 1-18:1(9Z)-2-lysophosphatidylcholine + Triacylglycerol (14:0/20:4(5Z,8Z,11Z,14Z)/16:1(9Z))  (cytosol)
   Genes: PHATRDRAFT_49702

104. Phospholipid: diacylglycerol acyltransferase (14:0/20:4(5Z,8Z,11Z,14Z)/16:1(9Z))
   1,2-Diacyl-sn-glycerol(14:0/20:4(5Z,8Z,11Z,14Z)) + Phosphatidylcholine(20:5(5Z,8Z,11Z,14Z,17Z)/16:1(9Z)) -> 1-20:5(5Z,8Z,11Z,14Z,17Z)-2-lysophosphatidylcholine + Triacylglycerol (14:0/20:4(5Z,8Z,11Z,14Z)/16:1(9Z))  (cytosol)
   Genes: PHATRDRAFT_49702

105. Phospholipid: diacylglycerol acyltransferase (16:1(9Z)/20:4(5Z,8Z,11Z,14Z)/20:4(5Z,8Z,11Z,14Z))
   1,2-Diacyl-sn-glycerol(16:1(9Z)/20:4(5Z,8Z,11Z,14Z)) + Phosphatidylethanolamine(20:5(5Z,8Z,11Z,14Z,17Z)/20:4(5Z,8Z,11Z,14Z)) -> 1-20:5(5Z,8Z,11Z,14Z,17Z)-2-lysophosphatidylethanolamine + Triacylglycerol (16:1(9Z)/20:4(5Z,8Z,11Z,14Z)/20:4(5Z,8Z,11Z,14Z))  (cytosol)
   Genes: PHATRDRAFT_49702

106. Phospholipid: diacylglycerol acyltransferase (16:1(9Z)/20:4(5Z,8Z,11Z,14Z)/20:4(5Z,8Z,11Z,14Z))
   1,2-Diacyl-sn-glycerol(16:1(9Z)/20:4(5Z,8Z,11Z,14Z)) + Phosphatidylethanolamine(22:6(4Z,7Z,10Z,13Z,16Z,19Z)/20:4(5Z,8Z,11Z,14Z)) -> 1-22:6(4Z,7Z,10Z,13Z,16Z,19Z)-2-lysophosphatidylethanolamine + Triacylglycerol (16:1(9Z)/20:4(5Z,8Z,11Z,14Z)/20:4(5Z,8Z,11Z,14Z))  (cytosol)
   Genes: PHATRDRAFT_49702

Subsystem: Triacylglycerol biosynthesis